2-polyprenyl-6-hydroxyphenol methylase
Rhea reaction RHEA:27770

Enzyme classification: EC 2.1.1.222, 2-polyprenyl-6-hydroxyphenol methylase
Equation: 3-(all-trans-octaprenyl)benzene-1,2-diol + S-adenosyl-L-methionine = 2-methoxy-6-(all-trans-octaprenyl)phenol + S-adenosyl-L-homocysteine + H(+)
Left side:
- 3-(all-trans-octaprenyl)benzene-1,2-diol: CHEBI:1233; formula C46H70O2, charge 0; SMILES CC(C)=CCC/C(C)=C/CC/C(C)=C/CC/C(C)=C/CC/C(C)=C/CC/C(C)=C/CC/C(C)=C/CC/C(C)=C/Cc1cccc(O)c1O
- S-adenosyl-L-methionine [S-adenosyl-L-methionine zwitterion]: CHEBI:59789; formula C15H23N6O5S, charge 1; SMILES C[S+](CC[C@H]([NH3+])C(=O)[O-])C[C@H]1O[C@@H](n2cnc3c(N)ncnc32)[C@H](O)[C@@H]1O
Right side:
- 2-methoxy-6-(all-trans-octaprenyl)phenol: CHEBI:1235; formula C47H72O2, charge 0; SMILES COc1cccc(C/C=C(\C)CC/C=C(\C)CC/C=C(\C)CC/C=C(\C)CC/C=C(\C)CC/C=C(\C)CC/C=C(\C)CCC=C(C)C)c1O
- S-adenosyl-L-homocysteine [S-adenosyl-L-homocysteine zwitterion]: CHEBI:57856; formula C14H20N6O5S, charge 0; SMILES Nc1ncnc2c1ncn2[C@@H]1O[C@H](CSCC[C@H]([NH3+])C(=O)[O-])[C@@H](O)[C@H]1O
- H(+) [hydron]: CHEBI:15378; formula H, charge 1; SMILES [H+]
Reaction SMILES (left to right): CC(C)=CCC/C(C)=C/CC/C(C)=C/CC/C(C)=C/CC/C(C)=C/CC/C(C)=C/CC/C(C)=C/CC/C(C)=C/CC1=C(O)C(O)=CC=C1.C[S+](CC[C@H]([NH3+])C(=O)[O-])C[C@H]1O[C@@H](N2C=NC3=C2N=CN=C3N)[C@H](O)[C@@H]1O>>COC1=CC=CC(C/C=C(\C)CC/C=C(\C)CC/C=C(\C)CC/C=C(\C)CC/C=C(\C)CC/C=C(\C)CC/C=C(\C)CCC=C(C)C)=C1O.NC1=NC=NC2=C1N=CN2[C@@H]1O[C@H](CSCC[C@H]([NH3+])C(=O)[O-])[C@@H](O)[C@H]1O.[H+]
Status: approved, chemically balanced.
Gene Ontology function: GO:0102208 2-polyprenyl-6-hydroxyphenol methylase activity
Cross-references: EcoCyc 2-OCTAPRENYL-6-OHPHENOL-METHY-RXN; MetaCyc 2-OCTAPRENYL-6-OHPHENOL-METHY-RXN; KEGG R04988
Specific form of: a 3-(all-trans-polyprenyl)benzene-1,2-diol + S-adenosyl-L-methionine = a 2-methoxy-6-(all-trans-polyprenyl)phenol + S-adenosyl-L-homocysteine + H(+) (RHEA:31411)

Literature: PMID:8703953, PMID:10419476
